Pathway: polypeptide chain elongation
Organism: Rickettsia conorii (strain ATCC VR-613 / Malish 7)

Class: Protein biosynthesis

Member: Elongation factor P, gene efp (RC0322), UniProt Q92IU8
  Location: Cytoplasm
  Function: Involved in peptide bond synthesis. Stimulates efficient translation and peptide-bond synthesis on native or reconstituted 70S ribosomes in vitro. Probably functions indirectly by altering the affinity of the ribosome for aminoacyl-tRNA, thus increasing their reactivity as acceptors for peptidyl transferase (By similarity).
